Regulon: reb1 regulon
Species: Schizosaccharomyces pombe
Database: Gene Ontology annotations (PomBase)
Regulator gene: SPBC1198.11c, RNA polymerase I transcription termination factor/ RNA polymerase II transcription factor Reb1

Activated targets (1):
- srw1 (SPAC144.13c), substrate-specific mitotic G1 APC coactivator Srw1/Ste9: target of DNA-binding transcription activator activity, RNA polymerase II-specific, mutant phenotype, PMID 21118960

Targets with no stated sign (25):
- SPOM_SPAC11D3.01C (SPAC11D3.01c), Con-6 family protein: target of RNA polymerase II cis-regulatory region sequence-specific DNA binding, high-throughput direct assay, PMID 40015273
- SPOM_SPAC11D3.02C (SPAC11D3.02c), ELLA family acetyltransferase: target of RNA polymerase II cis-regulatory region sequence-specific DNA binding, high-throughput direct assay, PMID 40015273
- mtl2 (SPAC11G7.01), protein Mtl2: target of RNA polymerase II cis-regulatory region sequence-specific DNA binding, high-throughput direct assay, PMID 40015273
- glm1 (SPAC15F9.01c), glomulin: target of RNA polymerase II cis-regulatory region sequence-specific DNA binding, high-throughput direct assay, PMID 40015273
- cox24 (SPAC1782.04), mitochondrial 37S ribosomal protein mS38: target of RNA polymerase II cis-regulatory region sequence-specific DNA binding, high-throughput direct assay, PMID 40015273
- vma3 (SPAC1B3.14), V-type ATPase V0 subunit c (proteolipid subunit): target of RNA polymerase II cis-regulatory region sequence-specific DNA binding, high-throughput direct assay, PMID 40015273
- cdc12 (SPAC1F5.04c), cytokinetic formin Cdc12: target of RNA polymerase II cis-regulatory region sequence-specific DNA binding, high-throughput direct assay, PMID 40015273
- sap145 (SPAC22F8.10c), U2 snRNP-associated protein Sap145: target of RNA polymerase II cis-regulatory region sequence-specific DNA binding, high-throughput direct assay, PMID 40015273
- cdr1 (SPAC644.06c), serine/threonine protein kinase (NIM1 family) Cdr1/Nim1: target of RNA polymerase II cis-regulatory region sequence-specific DNA binding, high-throughput direct assay, PMID 40015273
- ssc1 (SPAC664.11), chaperone Ssc1: target of RNA polymerase II cis-regulatory region sequence-specific DNA binding, high-throughput direct assay, PMID 40015273
- reb1 (SPBC1198.11c), RNA polymerase I transcription termination factor/ RNA polymerase II transcription factor Reb1: target of RNA polymerase II cis-regulatory region sequence-specific DNA binding, high-throughput direct assay, PMID 40015273
- osh41 (SPBC1271.12), oxysterol binding protein: target of RNA polymerase II cis-regulatory region sequence-specific DNA binding, high-throughput direct assay, PMID 40015273
- rpn2 (SPBC17D11.07c), proteasome regulatory subunit Rpn2: target of RNA polymerase II cis-regulatory region sequence-specific DNA binding, high-throughput direct assay, PMID 40015273
- eno101 (SPBC1815.01), enolase: target of RNA polymerase II cis-regulatory region sequence-specific DNA binding, high-throughput direct assay, PMID 40015273
- bgs1 (SPBC19G7.05c), primary septum and spore wall linear 1,3-beta-glucan synthase catalytic subunit Bgs1: target of RNA polymerase II cis-regulatory region sequence-specific DNA binding, high-throughput direct assay, PMID 40015273
- mbx1 (SPBC19G7.06), DNA-binding transcription factor, MADS-box Mbx1: target of RNA polymerase II cis-regulatory region sequence-specific DNA binding, high-throughput direct assay, PMID 40015273
- mlo3 (SPBC1D7.04), RNA-binding protein Mlo3: target of RNA polymerase II cis-regulatory region sequence-specific DNA binding, high-throughput direct assay, PMID 40015273
- atp15 (SPBC31F10.15c), F0-ATPase epsilon subunit Atp15: target of RNA polymerase II cis-regulatory region sequence-specific DNA binding, high-throughput direct assay, PMID 40015273
- sfb3 (SPBC4.03c), COPII-coated vesicle-associated protein Sfb3: target of RNA polymerase II cis-regulatory region sequence-specific DNA binding, high-throughput direct assay, PMID 40015273
- clu1 (SPBC530.06c), protein Clu1: target of RNA polymerase II cis-regulatory region sequence-specific DNA binding, high-throughput direct assay, PMID 40015273
- nam1 (SPNCRNA.1459), ncRNA: target of RNA polymerase II cis-regulatory region sequence-specific DNA binding, high-throughput direct assay, PMID 40015273
- SPOM_SPNCRNA.571 (SPNCRNA.571), ncRNA: target of RNA polymerase II cis-regulatory region sequence-specific DNA binding, high-throughput direct assay, PMID 40015273
- SPOM_SPNCRNA.608 (SPNCRNA.608), ncRNA: target of RNA polymerase II cis-regulatory region sequence-specific DNA binding, high-throughput direct assay, PMID 40015273
- SPOM_SPNCRNA.757 (SPNCRNA.757), ncRNA: target of RNA polymerase II cis-regulatory region sequence-specific DNA binding, high-throughput direct assay, PMID 40015273
- SPOM_SPNCRNA.844 (SPNCRNA.844), ncRNA: target of RNA polymerase II cis-regulatory region sequence-specific DNA binding, high-throughput direct assay, PMID 40015273
